Pathway figure: Crossroads between Host Copper Metabolism and Influenza Infection
Paper: The Crossroads between Host Copper Metabolism and Influenza Infection. Ludmila V. Puchkova, et al. Int J Mol Sci. 2021 Jun;22(11):5498. PMC8197124, F2
Text mining of the figure suggests these Homo sapiens genes: ATP7B, ATP7A, ATOX1, CCS, SLC25A3, COX17
Text mining of the figure suggests these Mus musculus genes: ag, Atp7b, Atp7a, Atox1, Ccs, Slc25a3, Cox17

Caption: Scheme of copper distribution in a mammalian cell. Bulk copper is taken up via CTR1. After being imported into the cell, the copper is transferred to copper chaperones for SOD1 (CCS), copper chaperones for cytochrome-c-oxidase (COX17), and copper chaperones for copper-transporting ATPases (ATP7A/B) antioxidant protein 1 (ATOX1). In turn, ATP7A/B transmits copper into the Golgi lumen. In the Golgi, ATP7A/B loads copper on newly synthesized cuproenzymes, which transport it along the biosynthetic pathway. In the cells, the Cu(I)/Cu(II) redox cycle including metallothionein Cu(I), glutathione Cu(I)/Cu(II), and COMMD1 (CuII) exists.
